sphingolipid biosynthesis (yeast)

Organism: Saccharomyces cerevisiae S288C
Source: YeastPathways SGD 22.5

Reactions in order:
1. a very-long-chain (2'R)-2'-hydroxy-phytoceramide + H2O => a phytosphingosine + a very-long-chain (2R)-2-hydroxy fatty acid (EC 3.5.1.23; CERAMIDASE-YEAST-RXN)
   enzyme: phytoceramidase, encoded by YPC1 (YBR183W); evidence: experimental, PMID 10702247
   enzyme: dihydroceramidase, encoded by YDC1 (YPL087W)
   follows step 7
2. H+ + L-serine + palmitoyl-CoA => CO2 + 3-dehydrosphinganine + coenzyme A (EC 2.3.1.50; SERINE-C-PALMITOYLTRANSFERASE-RXN)
   enzyme: serine C-palmitoyltransferase, gene not recorded (protein CPX-3158); cofactors: pyridoxal 5'-phosphate; evidence: experimental, PMID 11781309
3. 3-dehydrosphinganine + NADPH + H+ => D-erythro-sphinganine + NADP+ (EC 1.1.1.102; 3-DEHYDROSPHINGANINE-REDUCTASE-RXN)
   enzyme: 3-dehydrosphinganine reductase, encoded by TSC10 (YBR265W); evidence: experimental, PMID 9804843, 20208441
4. D-erythro-sphinganine + oxygen + 2 ferrocytochrome b5 + 2 H+ => phytosphingosine + H2O + 2 ferricytochrome b5 (EC 1.14.18.5; RXN3O-1380)
   enzyme: sphinganine C4-hydroxylase, encoded by SUR2 (YDR297W); evidence: experimental, PMID 9556590, 9368039
5. phytosphingosine + ATP => H+ + phytosphingosine 1-phosphate + ADP (EC 2.7.1.91; RXN3O-458)
   enzyme: phytosphingosine kinase, encoded by LCB5 (YLR260W), LCB4 (YOR171C); evidence: experimental, PMID 9677363
   enzyme: sphinganine kinase, encoded by YSR3 (YKR053C), LCB3 (YJL134W)
6. phytosphingosine 1-phosphate + H2O => phytosphingosine + phosphate (EC 3.1.3; RXN3O-504)
   enzyme: phytosphingoid 1-phosphate phsophatase, encoded by LCB3 (YJL134W); evidence: experimental, PMID 9195906, 9353337
   enzyme: phytosphingosine 1-phosphate phosphatase, encoded by YSR3 (YKR053C); evidence: experimental, PMID 9195906
7. a very-long-chain fatty acyl-CoA + a phytosphingosine => a very-long-chain phytoceramide + coenzyme A + H+ (EC 2.3.1.297; RXN3O-328)
   enzyme: ceramide synthase, encoded by LIP1 (YMR298W) + LAG1 (YHL003C) + LAC1 (YKL008C); inhibited by fumonisin B1; evidence: experimental, PMID 15692566, 11387200
   enzyme: ceramide synthase, gene not recorded; evidence: experimental, PMID 15692566, 11387200
   follows step 1, 4
8. a phytoceramide + oxygen + 2 ferrocytochrome b5 + 2 H+ => a (2'R)-2'-hydroxy-phytoceramide + H2O + 2 ferricytochrome b5 (EC 1.14.18.6; RXN3O-4042)
   enzyme: ceramide very long chain fatty acid hydroxylase, encoded by SCS7 (YMR272C); evidence: experimental, PMID 9559540
9. a 1-phosphatidyl-1D-myo-inositol + a very-long-chain (2'R)-2'-hydroxy-phytoceramide => (4R)-4-hydroxy-N-[(2R)-2-hydroxy-very-long-chain-acyl]-1-O-[(1D-myo-inositol-1-O-yl)hydroxyphosphoryl]sphinganine + a 1,2-diacyl-sn-glycerol (EC 2.7.1.227; RXN3O-581)
   enzyme: inositol phosphorylceramide synthase, encoded by KEI1 (YDR367W) + AUR1 (YKL004W); inhibited by aureobasidin A (irreversible); evidence: experimental, PMID 9092515, 9878820, 10888667
10. (4R)-4-hydroxy-N-[(2R)-2-hydroxy-very-long-chain-acyl]-1-O-[(1D-myo-inositol-1-O-yl)hydroxyphosphoryl]sphinganine + GDP-α-D-mannose => (4R)-4-hydroxy-N-[(2R)-2-hydroxy-very-long-chain-acyl]-1-O-{[6-O-(α-D-mannosyl)-1D-myo-inositol-1-O-yl]hydroxyphosphoryl}sphinganine + GDP + H+ (EC 2.4.1.370; RXN3O-663)
   enzyme: inositol phosphorylceramide mannosyltransferase, encoded by CSG2 (YBR036C) + SUR1 (YPL057C); evidence: experimental, PMID 12954640, 9323360
   enzyme: inositol phosphorylceramide mannosyltransferase, encoded by CSH1 (YBR161W) + SUR1 (YPL057C); evidence: experimental, PMID 12954640
11. a 1-phosphatidyl-1D-myo-inositol + (4R)-4-hydroxy-N-[(2R)-2-hydroxy-very-long-chain-acyl]-1-O-{[6-O-(α-D-mannosyl)-1D-myo-inositol-1-O-yl]hydroxyphosphoryl}sphinganine => (4R)-4-hydroxy-N-[(2R)-2-hydroxy-very-long-chain-acyl]-1-O-[hydroxy(6-O-{6-O-[(1D-myo-inositol-1-O-yl)phosphoryl]-α-D-mannosyl}-1D-myo-inositol-1-O-yl)hydroxyphosphoryl]sphinganine + a 1,2-diacyl-sn-glycerol (EC 2.7.1.228; RXN3O-680)
   enzyme: mannosyl-inositol-phosphoceramide inositolphosphotransferase, encoded by IPT1 (YDR072C); evidence: experimental, PMID 9368028
12. D-erythro-sphinganine + ATP => H+ + sphinganine 1-phosphate + ADP (EC 2.7.1.91; SPHINGANINE-KINASE-RXN)
   enzyme: sphinganine kinase, encoded by LCB5 (YLR260W); evidence: experimental, PMID 9677363
   enzyme: sphinganine kinase, encoded by LCB4 (YOR171C); Km ATP 25 µM, D-erythro-sphinganine 7.7 µM; evidence: experimental, PMID 9677363
   enzyme: sphinganine kinase, encoded by YSR3 (YKR053C), LCB3 (YJL134W)
   follows step 13, 3
13. sphinganine 1-phosphate + H2O => D-erythro-sphinganine + phosphate (EC 3.1.3; DHS-PHOSPHATASE-RXN)
   enzyme: sphinganine 1-phosphate phosphatase, encoded by YSR3 (YKR053C), LCB3 (YJL134W); evidence: experimental, PMID 9195906
14. sphinganine 1-phosphate => palmitaldehyde + O-phosphoethanolamine (EC 4.1.2.27; SPHINGANINE-1-PHOSPHATE-ALDOLASE-RXN)
   enzyme: dihydrosphingosine phosphate lyase, encoded by DPL1 (YDR294C); cofactors: pyridoxal 5'-phosphate; evidence: experimental, PMID 9334171
   follows step 12

Genes (21): YPC1, YDC1, TSC10, SUR2, LCB5, LCB4, YSR3, LCB3, LIP1, LAG1, LAC1, SCS7, KEI1, AUR1, CSG2, SUR1, CSH1, IPT1, DPL1, LCB2, LCB1

Identifier: SPHINGOLIPID-SYN-PWY-1
Pathway class: Sphingolipid Biosynthesis
Linked pathways: L-serine -> superpathway of serine and glycine biosynthesis; palmitoyl-CoA -> palmitate biosynthesis
Evidence: author statement
References: PMID 12034738, 12069845, 11113186, 15692566

Summary:
Sphingolipids are essential components of the plasma membrane in all eukaryotic cells. S. cerevisiae cells make three complex sphingolipids: inositol-phosphoceramide (IPC), mannose-inositol-phosphoceramide (MIPC), and mannose-(inositol phosphate)2-ceramide (M(IP)2C)[PMID 12069845]. In the yeast plasma membrane sphingolipids concentrate with ergosterol to form lipid rafts, specialized membrane microdomains implicated in a variety of cellular processes, including sorting of membrane proteins and lipids, as well as organizing and regulating signaling cascades [PMID 12452424]. Intermediates in sphingolipid biosynthesis have been shown to play important roles as signaling molecules and growth regulators. Sphingolipid long chain bases (LCBs), dihydrosphingosine (DHS) and phytosphingosine (PHS), have been implicated as secondary messengers in signaling pathways that regulate heat stress response [PMID 9405471][PMID 11967828]. Other intermediates, phytoceramide and long-chain base phosphates (LCBPs), have been shown to be components of the tightly-controlled ceramide/LCBP rheostat, which regulates cell growth [PMID 12684378]. Since phosphoinositol-containing sphingolipids are unique to fungi, the sphingolipid biosynthesis pathway is considered a target for antifungal drugs [PMID 9092515][PMID 15578972].
